Organism: Chlorobium limicola (strain DSM 245 / NBRC 103803 / 6330)

Sub-pathway: (S)-dihydroorotate from bicarbonate
Step 2 of 3: Aspartate carbamoyltransferase catalytic subunit, gene pyrB (Clim_1788), UniProt B3EEL7, EC 2.1.3.2
  carbamoyl phosphate + L-aspartate = N-carbamoyl-L-aspartate + phosphate + H(+) [RHEA:20013]
  Function: Catalyzes the condensation of carbamoyl phosphate and aspartate to form carbamoyl aspartate and inorganic phosphate, the committed step in the de novo pyrimidine nucleotide biosynthesis pathway.
  Evidence for the pathway: by sequence model

Pathway: UMP biosynthesis via de novo pathway (pyrimidine metabolism) in Chlorobium limicola (strain DSM 245 / NBRC 103803 / 6330).
